ModelSEED biochemistry: EC 1.5.-

4 reactions.

trans-4-Hydroxy-L-proline:(acceptor) oxidoreductase (rxn02359): H+ + FADH2 + 3-Hydroxy-L-1-pyrroline-5-carboxylate => FAD + trans-4-Hydroxy-L-proline. EC 1.5.-.-; KEGG R03295; also called trans-4-Hydroxy-L-proline:(FAD) oxidoreductase; trans-4-Hydroxy-L-proline:NAD+ oxidoreductase
R03833 (rxn06501): (+)-Reticuline + A <=> 1,2-Dehydroreticuline + AH2. EC 1.5.-.-; KEGG R03833; not balanced as written (MI:H:-2/N:-1/R:-1)
R08486 (rxn12130): 2 H+ + Harmaline => Tetrahydroharmine. EC 1.5.-.-; KEGG R08486; not balanced as written (CI:-2)
unnamed reaction (rxn44704): Acceptor + indole carboxyl tetrahydro-thiazole <=> Donor-H2 + 2-(indole-3-yl)-4,5-dihydro-1,3-thiazole-4-carboxylic acid. EC 1.5.-.-; MetaCyc RXN1F-15; not balanced as written (CPDFORMERROR)